One subsystem of Published model iCR744, a genome-scale metabolic model of an organism that the file does not name: 87 reactions and 69 genes.
The model file names no subsystems; reactions are grouped by the subsystem or pathway that their identifiers have in BiGG, VMH, KEGG or MetaCyc, so a group may be only a fragment of its pathway.

1. 4-amino-4-deoxychorismate synthase, EC 2.6.1.85
   chor + gln-L => 4adcho + glu-L  (cytoplasm)
   Genes: Rfer_3314

2. 4-aminobenzoate synthase, EC 4.1.3.38
   4adcho => 4abz + h + pyr  (cytoplasm)
   Genes: Rfer_3314

3. 1-deoxy-D-xylulose 5-phosphate synthase, EC 2.2.1.7
   g3p + h + pyr => co2 + dxyl5p  (cytoplasm)
   Genes: Rfer_2875

4. Pyridoxine 5'-phosphate synthase
   dxyl5p + nad + phthr => co2 + 2 h2o + h + nadh + pdx5p + pi  (cytoplasm)
   Genes: Rfer_1752 and Rfer_2962

5. thiazole phosphate synthesis
   atp + cys-L + dxyl5p + tyr-L => 4hba + 4mpetz + ala-L + amp + co2 + h2o + h + ppi  (cytoplasm)

6. thiamine-phosphate diphosphorylase, EC 2.5.1.3
   2mahmp + 4mpetz + h => ppi + thmmp  (cytoplasm)
   Genes: Rfer_2467 or Rfer_2471

7. alanine transaminase
   ala-L + pydx5p => pyam5p + pyr  (cytoplasm)
   Genes: Rfer_2658

8. pyridoxamine-phosphate oxidase, EC 1.4.3.5
   h2o + o2 + pyam5p => h2o2 + nh4 + pydx5p  (cytoplasm)
   Genes: Rfer_2059

9. D-alanine transaminase
   ala-D + pydx5p => pyam5p + pyr  (cytoplasm)
   Genes: Rfer_2658

10. biotin synthase (ala-L producing)
   cys-L + dtbt <=> ala-L + btn + 2 h  (cytoplasm)
   Genes: Rfer_2292

11. dihydrofolate synthase, EC 6.3.2.12, 6.3.2.17
   atp + dhpt + glu-L => adp + dhf + h + pi  (cytoplasm)
   Genes: Rfer_2686

12. dihydrofolate reductase, EC 1.5.1.3
   dhf + h + nadph <=> nadp + thf  (cytoplasm)
   Genes: Rfer_2985

13. O-Phospho-4-hydroxy-L-threonine:2-oxoglutarate aminotransferase, EC 2.6.1.52
   glu-L + ohpb <=> akg + phthr  (cytoplasm)
   Genes: Rfer_1570

14. Glutamyl-tRNA synthetase, EC 6.1.1, 6.1.1.17, 6.1.1.24
   atp + glu-L + trnaglu => amp + glutrna + ppi  (cytoplasm)
   Genes: Rfer_1905 or Rfer_2681

15. glutamyl-tRNA reductase, EC 1.2.1.70
   glutrna + h + nadph => glu1sa + nadp + trnaglu  (cytoplasm)
   Genes: Rfer_1281

16. acyl-carrier protein synthase, EC 2.7.8.7
   apoACP + coa => ACP + h + pap  (cytoplasm)
   Genes: Rfer_1753

17. 4-amino-2-methyl-5-phosphomethylpyrimidine synthetase
   air + h2o => 4ampm + 2 for + 4 h  (cytoplasm)
   Genes: Rfer_1708

18. phosphomethylpyrimidine kinase, EC 2.7.4.7
   4ampm + atp => 2mahmp + adp  (cytoplasm)
   Genes: Rfer_2470

19. aspartate 1-decarboxylase, EC 4.1.1.11, 4.1.1.15
   asp-L + h => ala-B + co2  (cytoplasm)
   Genes: Rfer_3032

20. pantothenate synthase, EC 6.3.2.1
   ala-B + atp + pant-R => amp + h + pnto-R + ppi  (cytoplasm)
   Genes: Rfer_3034

21. pantothenate kinase, EC 2.7.1.33
   atp + pnto-R => 4ppan + adp + h  (cytoplasm)

22. phosphopantothenate-cysteine ligase, EC 6.3.2.5
   4ppan + ctp + cys-L => 4ppcys + cmp + h + ppi  (cytoplasm)
   Genes: Rfer_2647

23. phosphopantothenoylcysteine decarboxylase, EC 4.1.1.36
   4ppcys + h => co2 + pan4p  (cytoplasm)
   Genes: Rfer_2647

24. pantetheine-phosphate adenylyltransferase, EC 2.7.7.3
   atp + h + pan4p => dpcoa + ppi  (cytoplasm)
   Genes: Rfer_1667

25. dephospho-CoA kinase, EC 2.7.1.24
   atp + dpcoa => adp + coa + h  (cytoplasm)
   Genes: Rfer_2905

26. L-aspartate oxidase
   asp-L + ubq8 => h + iasp + ubq8h2  (cytoplasm)
   Genes: Rfer_3031

27. quinolinate synthase, EC 2.5.1.72
   dhap + iasp => 2 h2o + pi + quln  (cytoplasm)
   Genes: Rfer_1319

28. nicotinate-nucleotide diphosphorylase (carboxylating), EC 2.4.2.19
   2 h + prpp + quln => co2 + nicrnt + ppi  (cytoplasm)
   Genes: Rfer_1318

29. nicotinate-nucleotide-dimethylbenzimidazole phosphoribosyltransferase, EC 2.4.2.21
   dmbzid + nicrnt => 5prdmbz + h + nac  (cytoplasm)
   Genes: Rfer_2611

30. nicotinic acid mononucleotide pyrophosphorylase, EC 6.3.4.21
   atp + h2o + nac + prpp => adp + nicrnt + pi + ppi  (cytoplasm)
   Genes: Rfer_0827

31. L-aspartate oxidase
   asp-L + mqn8 => h + iasp + mql8  (cytoplasm)
   Genes: Rfer_3031

32. L-aspartate oxidase, EC 1.5.99
   asp-L + fum => h + iasp + succ  (cytoplasm)
   Genes: Rfer_3031

33. L-aspartate oxidase, EC 1.4.3.16
   asp-L + o2 => h2o2 + h + iasp  (cytoplasm)
   Genes: Rfer_3031

34. Cobinamide adenyltransferase, EC 2.5.1.17
   atp + cbi + h2o <=> adcoba + pi + ppi  (cytoplasm)
   Genes: Rfer_2618

35. cob(I)alamin adenosyltransferase, EC 2.5.1.17
   atp + cbl1 + h2o <=> cobamcoa + pi + ppi  (cytoplasm)
   Genes: Rfer_2618

36. chorismate pyruvate lyase, EC 4.1.3.40
   chor => 4hbz + pyr  (cytoplasm)
   Genes: Rfer_3015

37. 4-hydroxybenzoate octaprenyltransferase, EC 2.5.1.39
   4hbz + octdp => 3ophb + ppi  (cytoplasm)
   Genes: Rfer_3680

38. 3-octaprenyl-4-hydroxybenzoate carboxy-lyase, EC 4.1.1.98
   3ophb + h => 2oph + co2  (cytoplasm)
   Genes: Rfer_0132 or Rfer_0133

39. 2-Octaprenylphenol hydroxylase
   2oph + 0.5 o2 => 2ohph  (cytoplasm)
   Genes: Rfer_1294

40. R04988, EC 2.1.1.222
   2ohph + amet => 2omph + ahcys + h  (cytoplasm)
   Genes: Rfer_2828

41. 2-octaprenyl-6-methoxyphenol hydroxylase
   2omph + 0.5 o2 => 2ombzl  (cytoplasm)
   Genes: Rfer_1576

42. 2-Octaprenyl-6-methoxy-benzoquinol methylase, EC 2.1.1.201
   2ombzl + amet => 2ommbl + ahcys + h  (cytoplasm)
   Genes: Rfer_1291

43. 2-Octaprenyl-3-methyl-6-methoxy-1,4-benzoquinol hydroxylase
   2ommbl + 0.5 o2 => 2omhmbl  (cytoplasm)

44. 3-Dimethylubiquinonol 3-methyltransferase, EC 2.1.1.64
   2omhmbl + amet => ahcys + h + ubq8h2  (cytoplasm)
   Genes: Rfer_2828

45. diaminohydroxyphosphoribosylaminopyrimidine deaminase, EC 3.5.4.26
   25dhpp + h2o + h => 5apru + nh4  (cytoplasm)
   Genes: Rfer_2666

46. 5-amino-6-(5-phosphoribosylamino)uracil reductase, EC 1.1.1.193
   5apru + h + nadph => 5aprbu + nadp  (cytoplasm)
   Genes: Rfer_2666

47. pyrimidine phosphatase, EC 3.1.3.-, 3.1.3.104
   5aprbu + h2o => 4r5au + pi  (cytoplasm)

48. riboflavin synthase, EC 2.5.1.78, 2.5.1.9
   4r5au + db4p => dmlz + 2 h2o + pi  (cytoplasm)
   Genes: Rfer_2667 and Rfer_2669

49. riboflavin synthase, EC 2.5.1.9
   2 dmlz => 4r5au + ribflv  (cytoplasm)
   Genes: Rfer_2667 and Rfer_2669

50. riboflavin kinase, EC 2.7.1.26
   atp + ribflv => adp + fmn + h  (cytoplasm)
   Genes: Rfer_1433

51. FMN adenylyltransferase, EC 2.7.7.2
   atp + fmn + h => fad + ppi  (cytoplasm)
   Genes: Rfer_1433

52. 1-hydroxy-2-methyl-2-(E)-butenyl 4-diphosphate reductase (dmpp), EC 1.17.1.2
   h2mb4p + h + nadh => dmpp + h2o + nad  (cytoplasm)
   Genes: Rfer_3248

53. dimethylallyltranstransferase, EC 2.5.1.1
   dmpp + ipdp => grdp + ppi  (cytoplasm)
   Genes: Rfer_2876

54. geranyltranstransferase, EC 2.5.1.10
   grdp + ipdp => frdp + ppi  (cytoplasm)
   Genes: Rfer_2876

55. Octaprenyl pyrophosphate synthase, EC 2.5.1.90
   frdp + 5 ipdp => octdp + 5 ppi  (cytoplasm)
   Genes: Rfer_1267

56. Undecaprenyl diphosphate synthase, EC 2.5.1, 2.5.1.31, 2.5.1.
   frdp + 8 ipdp => 8 ppi + udcpdp  (cytoplasm)
   Genes: Rfer_2675

57. Heme O synthase, EC 2.5.1.-
   frdp + h2o + pheme => h + hemeO + ppi  (cytoplasm)
   Genes: Rfer_1689

58. Erythrose 4-phosphate dehydrogenase, EC 1.2.1.72
   e4p + h2o + nad <=> 4per + 2 h + nadh  (cytoplasm)
   Genes: Rfer_0919

59. Erythronate 4-phosphate (4per) dehydrogenase, EC 1.1.1.290
   4per + nad <=> h + nadh + ohpb  (cytoplasm)

60. glutathione synthase, EC 6.3.2.3
   atp + glucys + gly => adp + gthrd + h + pi  (cytoplasm)
   Genes: Rfer_0765

61. GTP cyclohydrolase I, EC 3.5.4.16
   gtp + h2o => ahdt + for + h  (cytoplasm)
   Genes: Rfer_1301

62. Dihydroneopterin triphosphate pyrophosphatase, EC 3.6.1.67
   ahdt + h2o => dhpmp + h + ppi  (cytoplasm)
   Genes: Rfer_1298

63. Dihydroneopterin monophosphate dephosphorylase, EC 3.6.1, 3.6.1.-
   dhpmp + h2o => dhnpt + pi  (cytoplasm)

64. hydroxyethylthiazole kinase, EC 2.7.1.50
   4mhetz + atp => 4mpetz + adp + h  (cytoplasm)
   Genes: Rfer_2472

65. 1-hydroxy-2-methyl-2-(E)-butenyl 4-diphosphate reductase (ipdp), EC 1.17.1.2
   h2mb4p + h + nadh => h2o + ipdp + nad  (cytoplasm)
   Genes: Rfer_3248

66. 2-C-methyl-D-erythritol 4-phosphate cytidylyltransferase, EC 2.7.7.60
   2me4p + ctp + h => 4c2me + ppi  (cytoplasm)
   Genes: Rfer_1332

67. 4-(cytidine 5'-diphospho)-2-C-methyl-D-erythritol kinase, EC 2.7.1.148
   4c2me + atp => 2p4c2me + adp + h  (cytoplasm)
   Genes: Rfer_1659

68. 2-C-methyl-D-erythritol 2,4-cyclodiphosphate synthase, EC 4.6.1.12
   2p4c2me => 2mecdp + cmp  (cytoplasm)
   Genes: Rfer_1332

69. 3-methyl-2-oxobutanoate hydroxymethyltransferase, EC 2.1.2.11
   3mob + h2o + mlthf => 2dhp + thf  (cytoplasm)
   Genes: Rfer_3033

70. 2-dehydropantoate 2-reductase, EC 1.1.1.169
   2dhp + h + nadph => nadp + pant-R  (cytoplasm)

71. NAD diphosphatase, EC 3.6.1.22, 3.6.1.9
   h2o + nad => amp + 2 h + nmn  (cytoplasm)
   Genes: Rfer_2201

72. nicotinamide-nucleotide adenylyltransferase, EC 2.7.7.1, 2.7.7.18
   atp + h + nmn => nad + ppi  (cytoplasm)
   Genes: Rfer_2078

73. NAD kinase, EC 2.7.1.23
   atp + nad => adp + h + nadp  (cytoplasm)
   Genes: Rfer_1651

74. NAD synthase (nh4), EC 6.3.1.5, 6.3.5.1
   atp + dnad + nh4 => amp + h + nad + ppi  (cytoplasm)
   Genes: Rfer_1699

75. GTP diphosphokinase, EC 2.7.6.5
   atp + gtp => amp + gdptp + h  (cytoplasm)
   Genes: Rfer_2071

76. Adenosyl cobainamide GTP transferase, EC 2.7.7.62
   adcobap + gtp + h => adgcoba + ppi  (cytoplasm)
   Genes: Rfer_2622

77. 3,4-Dihydroxy-2-butanone-4-phosphate synthase, EC 4.1.99.12
   ru5p-D => db4p + for + h  (cytoplasm)
   Genes: Rfer_2668

78. hydroxymethylpyrimidine kinase (ATP), EC 2.7.1.49
   4ahmmp + atp => 4ampm + adp + h  (cytoplasm)
   Genes: Rfer_2470

79. nicotinamidase, EC 3.5.1.19
   h2o + ncam => nac + nh4  (cytoplasm)
   Genes: Rfer_0828

80. porphobilinogen synthase, EC 4.2.1.24
   2 5aop => 2 h2o + h + ppbng  (cytoplasm)
   Genes: Rfer_3805

81. hydroxymethylbilane synthase, EC 2.5.1.61, 4.3.1.8
   h2o + 4 ppbng => hmbil + 4 nh4  (cytoplasm)
   Genes: Rfer_1715

82. uroporphyrinogen-III synthase, EC 4.2.1.75
   hmbil => h2o + uppg3  (cytoplasm)
   Genes: Rfer_2883

83. uroporphyrinogen decarboxylase (uroporphyrinogen III), EC 4.1.1.37
   4 h + uppg3 => 4 co2 + cpppg3  (cytoplasm)
   Genes: Rfer_0821

84. coproporphyrinogen oxidase, EC 1.3.3.3
   cpppg3 + 2 h + o2 => 2 co2 + 2 h2o + pppg9  (cytoplasm)
   Genes: Rfer_2077

85. protoporphyrinogen oxidase, EC 1.3.3.4
   1.5 o2 + pppg9 => 3 h2o + ppp9  (cytoplasm)
   Genes: Rfer_4072

86. Heme B synthesis reaction, EC 4.99.1.1
   fe2 + ppp9 => h + pheme  (cytoplasm)
   Genes: Rfer_1545

87. uroporphyrinogen methyltransferase, EC 2.1.1.107
   2 amet + uppg3 => 2 ahcys + 2 h + shcl  (cytoplasm)
   Genes: Rfer_2883

Subsystem: Cofactor and Prosthetic Group Biosynthesis